carnosate bioynthesis

Organisms with evidence: Salvia fruticosa, Picea abies, Pinus taeda, Selaginella moellendorffii, Abies grandis
Source: MetaCyc

Identifier: PWY-7680
Synonyms: carnosic acid bioynthesis
Pathway class: Diterpenoid Biosynthesis
Linked pathways: geranylgeranyl diphosphate -> superpathway of geranylgeranyl diphosphate biosynthesis II (via MEP)
Expected taxonomic range: Lamiaceae
Expected taxonomic range: Lamiaceae

Reaction steps:
1. geranylgeranyl diphosphate => (+)-copalyl diphosphate (EC 5.5.1.12; RXN-4861)
   enzyme: copalyl diphosphate synthase [Salvia fruticosa], encoded by CDS (A0A0A7RQ84)
   enzyme: (+)-copalyl diphosphate synthase [Picea abies], encoded by TPS-Iso (Q675L5); located in plastid
   enzyme: (+)-copalyl diphosphate synthase [Pinus taeda], encoded by TPS-LAS (Q50EK2)
   enzyme: ent-copalyl diphosphate synthase [Selaginella moellendorffii], encoded by CPSKSL1 (D8SAZ5), MDS (SELMODRAFT_450918)
   enzyme: (+)-copalyl diphosphate synthase [Abies grandis], encoded by gg-agi (Q38710)
   enzyme: (+)-copalyl diphosphate synthase [Picea abies], encoded by TPS-LAS (Q675L4)
2. (+)-copalyl diphosphate => miltiradiene + diphosphate (EC 4.2.3.131; RXN-13338)
   enzyme: multiradiene synthase [Salvia fruticosa], encoded by KSL (A0A0C5QH30); cofactors: Mg2+
   enzyme: multiradiene synthase [Selaginella moellendorffii], encoded by MDS (SELMODRAFT_450918)
3. miltiradiene + an oxidized unknown electron carrier => abietatriene + a reduced unknown electron carrier (RXN-16785; spontaneous)
4. abietatriene + a reduced [NADPH-hemoprotein reductase] + oxygen => ferruginol + an oxidized [NADPH-hemoprotein reductase] + H2O (EC 1.14.14.175; RXN-16786)
   enzyme: ferruginol synthase [Salvia fruticosa], encoded by FS (A0A0C5QRZ2)
5. ferruginol + a reduced [NADPH-hemoprotein reductase] + oxygen => 11-hydroxyferruginol + an oxidized [NADPH-hemoprotein reductase] + H2O (EC 1.14.14.60; RXN-18880)
   enzyme: ferruginol 11-monooxygenase, gene not recorded
6. 11-hydroxyferruginol + 3 reduced [NADPH-hemoprotein reductase] + 3 oxygen => carnosate + 3 oxidized [NADPH-hemoprotein reductase] + 4 H2O + H+ (EC 1.14.14.61; RXN-18881)
   enzyme: carnosate synthase, gene not recorded

Genes (8): CDS, TPS-Iso, TPS-LAS, CPSKSL1, gg-agi, MDS, KSL, FS
